Many oncogenic mutations drive nutrient transporter gene expression [–]
Attacking the supply wagons to starve cancer cells to death. Elizabeth Selwan, et al. FEBS Lett. ;590(7):885-907. PMC4833639, Figure 1

Many oncogenic mutations drive nutrient transporter gene expression [–]. The post-transcriptional and post-translational mechanisms by which oncogenic mutations orchestrate enhanced nutrient uptake are not as well-studied, but could provide tractable drug targets. Nutrient transporters are internalized through both clathrin-dependent and clathrin-independent endocytosis pathways (CDE and CIE, respectively, )[]. Endocytic vesicles that enter through either pathway can be directed back to the membrane (fast-recycling), routed through the trans-Golgi network for ‘slow’ recycling, or sent to the lysosome for degradation. Endocytic coat proteins, their adaptors, and small GTPase ‘molecular switches’ such as Rab/Arf family members control the destiny of the cargos in these vesicles []. Decisions about nutrient transporter endocytosis, recycling, and lysosomal degradation are not static, but rather regulated by signal transduction pathways that respond to growth factors and environmental signals. Understanding how these trafficking decisions are made and de-regulated in cancer cells could expose new ways to target cancer metabolism by attacking the supply wagons. Below, we summarize for each class of surface nutrient transporter with a role in cancer anabolism what is known about the post-transcriptional regulation of their expression and, focusing on recent studies, potential strategies to limit their expression or activity.

Candidate Homo sapiens genes, from OCR of the figure and alias matching: CD36, ARF6, AMT, ULK1, PI3, PAK1, RAC1
